diauxic (TOP) (SBML model, repository matthiaskoenig/sbmlutils)

Diauxic Growth Model
Model version: 9
TOP model
Main comp DFBA model by combining fba, update and bounds model with additional kinetics in the top model.
Description
Dynamic Flux Balance Analysis of Diauxic Growth in Escherichia coli
The key variables in the mathematical model of the metabolic network are the glucose concentration (Glcxt), the acetate concentration (Ac), the biomass concentration (X), and the oxygen concentration (O2) in the gas phase.
This file has been produced by Matthias Koenig.
Copyright © 2017 Matthias Koenig
Redistribution and use of any part of this model, with or without modification, are permitted provided that the following conditions are met:
Redistributions of this SBML file must retain the above copyright notice, this list of conditions and the following disclaimer.
Redistributions in a different form must reproduce the above copyright notice, this list of conditions and the following disclaimer in the documentation and/or other materials provided with the distribution.

Compartments: bioreactor (size 1)

Species
- glucose: symbol Glcxt; initial 10.8
- acetate: symbol Ac; initial 0.4
- oxygen: symbol O2; initial 0.21
- biomass: symbol X; initial 0.001
- dummy_S: initial 0

Reactions
1. dummy_EX_Glcxt: (nothing) => dummy_S
2. dummy_EX_O2: (nothing) => dummy_S
3. dummy_EX_Ac: (nothing) => dummy_S
4. dummy_EX_X: (nothing) => dummy_S
5. oxygen transfer: (nothing) => oxygen
   rate = kLa * (O2_ref - O2) * bioreactor

Rules and equations
- EX_Glcxt = dummy_EX_Glcxt
- EX_Ac = dummy_EX_Ac
- EX_O2 = dummy_EX_O2
- EX_X = dummy_EX_X
- Y = 1 * X

Parameters
dt (fba timestep) = 0.1 3600*second; O2_ref (O2 reference) = 0.21 10^-3 mole litre^-1; kLa (O2 mass transfer) = 7.5 3600*second^-1; lb_EX_Ac = -1000 10^-3 mole 3600*second^-1; ub_EX_Ac = 1000 10^-3 mole 3600*second^-1; lb_EX_Glcxt = -1000 10^-3 mole 3600*second^-1; ub_EX_Glcxt = 1000 10^-3 mole 3600*second^-1; lb_EX_O2 = -1000 10^-3 mole 3600*second^-1; ub_EX_O2 = 1000 10^-3 mole 3600*second^-1; lb_EX_X = -1000 10^-3 mole 3600*second^-1; ub_EX_X = 1000 10^-3 mole 3600*second^-1